Caption: Parameter estimates from the best-fitting common pathway model for cannabis, stimulant and sedative abuse in Swedish male–male twin and near-aged sibling pairs. (A, C and E) refer, respectively, to additive genetic, shared environmental, and unique environmental risk factors. The subscript “c” refers to risk factors on the common latent factor, here labeled “vulnerability to drug abuse.” The subscript “s” refers to risk factors specific to the abuse of individual substance classes. The paths from the common latent factor to the individual forms of drug abuse reflect the degree to which those forms of drug abuse index the liability to the latent factor.
Paper: A population-based Swedish Twin and Sibling Study of cannabis, stimulant and sedative abuse in men. Kenneth S. Kendler, et al. Drug Alcohol Depend. ;149:49-54. PMC4431972, F1
Pathway figure: Parameter estimates from the best-fitting common pathway model for cannabis, stimulant and sedative abuse in Swedish male–male twin and near-aged sibling pairs
